# Arsenic Poisoning, Inorganic
Organism: Homo sapiens
Source: DisGeNet, disease

Members (61):
- AKAP9, AQP9, AS3MT, ATXN7, CCL20, CCL3L1, CCL4, CCRL2, CD44, CD83, CRP, CXCL2, CXCL3, ERCC1, ERCC3, ERCC4, GADD45B, GOLGA4, HSPA1B, ID2, IER3, IL1A, IL1B, IL1RN, INPP5A, KCNJ2, KRT10, MINPP1, MT1A, MTHFR, N4BP2L2, NDUFB8, NR4A2, PDE4B, PELI1, PFKFB3, PIAS1, PNP, PTX3, RFX3, RGS1, RUFY3, SFPQ, SKIL, SOD2, SOX18, SRP68, SSBP1, TAF1D, TNF
- TNFAIP6, TNIK, TP53, TRA2A, TRAPPC10, UBE2E1, USO1, USP13, ZFAND6, ZNF267, ZNF331